Neral (cpd06738) in ModelSEED biochemistry

formula C10H16O, charge 0, mass 152.0; SMILES CC(C)=CCC/C(C)=C\C=O; InChIKey WTEVQBCEXWBHNA-YFHOEESVSA-N

Synonyms: (2Z)-3,7-dimethylocta-2,6-dienal; cis-citral; Lemonal; cis-Citral; citral B; neroli aldehyde

KEGG C09847; MetaCyc CPD-9762; ChEBI 29020

Formed in:
- NADP + Nerol <=> NADPH + H+ + Neral (rxn07872, EC 1.1.1.183)
- NAD + Nerol <=> NADH + H+ + Neral (rxn22279)
- NADPH + (R)-(+)-Citronellal => NADP + 3 H+ + Neral (rxn35977, EC 1.1.1.71)
- NADH + (R)-(+)-Citronellal => NAD + 3 H+ + Neral (rxn35978, EC 1.1.1.71)
- NADPH + (S)-(-)-Citronellal => NADP + 3 H+ + Neral (rxn36192, EC 1.1.1.71)
- NADH + (S)-(-)-Citronellal => NAD + 3 H+ + Neral (rxn36193, EC 1.1.1.71)
- NADPH + Decanal => NADP + 5 H+ + Neral (rxn36208, EC 1.1.1.71)
- NADH + Decanal => NAD + 5 H+ + Neral (rxn36209, EC 1.1.1.71)
- NADPH + Geranial => NADP + H+ + Neral (rxn36314, EC 1.1.1.71)
- NADH + Geranial => NAD + H+ + Neral (rxn36315, EC 1.1.1.71)
Consumed in:
- Neral <=> Geranial (rxn07888)
- Neral => Geranyldiphosphate (rxn11904)
- H2O + Neral <=> Acetaldehyde + Sulcatone (rxn22281)
- NADP + H+ + Neral => NADPH + 4-isopropylcyclohexenecarbaldehyde (rxn35912, EC 1.1.1.71)
- NAD + H+ + Neral => NADH + 4-isopropylcyclohexenecarbaldehyde (rxn35913, EC 1.1.1.71)